Reaction: Lupanine = cadaverine
Not balanced or not checked.

The same reaction in each source database:
- ModelSEED: Cadaverine = Lupanine

Names: R08421

Source identifiers: ModelSEED rxn12071
MetaNetX MNXR196138
